WNT signaling (SPIKE map) (part 3 of 6)

Organism: Homo sapiens

Wnt proteins are secreted lipid-modified glycoproteins that are required for basic developmental processes, such as cell-fate specification, progenitor-cell proliferation and the control of asymmetric cell division, in many different species and organs. There are at least three different Wnt pathways: the canonical pathway, (right), the Wnt/Ca2+ pathway (up-left) and the planar cell polarity (PCP) pathway (down-left). In the canonical Wnt pathway, the major effect of Wnt ligand binding to the receptors of the Frizzled and lipoprotein receptor-related protein (Lrp) families is the stabilization of cytoplasmic beta-catenin through inhibition of the beta-catenin degradation complex. Beta-catenin is then enters to the nucleus, activating Wnt-regulated genes (e.g., MYC) through its interaction with TCF (T-cell factor) family transcription factors and concomitant recruitment of coactivators. WNT/Ca2+ signaling is mediated through G proteins and phospholipases and leads to transient increases in cytoplasmic free calcium that subsequently activate the kinase PKC (protein kinase C) and CAMKII (calcium calmodulin mediated kinase II) and the phosphatase calcineurin. The WNT/Ca2+ pathway regulate the ventral cell fates, inhibit the dorsal axis formation, and mediate tissue separation and cell movements during gastrulation. Planar cell polarity (PCP) signaling leads to the activation of the small GTPases RHOA (RAS homologue gene-family member A) and RAC1, which activate the stress kinase JNK (Jun N-terminal kinase) and ROCK1 (RHO-associated coiled-coil-containing protein kinase 1) leading to the remodeling of the cytoskeleton and changes in cell adhesion and motility. The PCP pathway is crucial during major developmental processes like the convergent extension, neural tube closure, eyelid closure, hair bundle orientation in inner ear sensory cells, and hair follicle orientation in the skin.

289. Regulation_of_myosin phosphatase_on_MYL12B_using_Dephosphorylation (dephosphorylation): NonActive_MYL12B => Active_MYL12B
   inhibitor: Active_myosin phosphatase
290. Regulation_of_myosin phosphatase_on_MYL7_using_Dephosphorylation (dephosphorylation): NonActive_MYL7 => Active_MYL7
   inhibitor: Active_myosin phosphatase
291. Regulation_of_ROCK1_on_MYL12A_using_Phosphorylation (phosphorylation): NonActive_MYL12A => Active_MYL12A
   catalyst: Active_ROCK1
292. Regulation_of_ROCK1_on_MYL5_using_Phosphorylation (phosphorylation): NonActive_MYL5 => Active_MYL5
   catalyst: Active_ROCK1
293. Regulation_of_ROCK1_on_MYL10_using_Phosphorylation (phosphorylation): NonActive_MYL10 => Active_MYL10
   catalyst: Active_ROCK1
294. Regulation_of_ROCK1_on_MYL12B_using_Phosphorylation (phosphorylation): NonActive_MYL12B => Active_MYL12B
   catalyst: Active_ROCK1
295. Regulation_of_ROCK1_on_MYL7_using_Phosphorylation (phosphorylation): NonActive_MYL7 => Active_MYL7
   catalyst: Active_ROCK1
296. Regulation_of_NXN_on_DVL2_using_Physical Interaction (conformational transition): NonActive_DVL2 => Active_DVL2
   inhibitor: Active_NXN
297. Regulation_of_NXN_on_DVL3_using_Physical Interaction (conformational transition): NonActive_DVL3 => Active_DVL3
   inhibitor: Active_NXN
298. Regulation_of_NXN_on_DVL1_using_Physical Interaction (conformational transition): NonActive_DVL1 => Active_DVL1
   inhibitor: Active_NXN
299. Regulation_of_DKK1_on_LRP6_using_Physical Interaction (conformational transition): NonActive_LRP6 => Active_LRP6
   inhibitor: Active_DKK1
300. Regulation_of_DKK1_on_LRP5_using_Physical Interaction (conformational transition): NonActive_LRP5 => Active_LRP5
   inhibitor: Active_DKK1
301. Regulation_of_CSNK1E_on_DVL2_using_Phosphorylation (phosphorylation): NonActive_DVL2 => Active_DVL2
   catalyst: Active_CSNK1E
302. Regulation_of_CSNK1E_on_DVL3_using_Phosphorylation (phosphorylation): NonActive_DVL3 => Active_DVL3
   catalyst: Active_CSNK1E
303. Regulation_of_CSNK1E_on_DVL1_using_Phosphorylation (phosphorylation): NonActive_DVL1 => Active_DVL1
   catalyst: Active_CSNK1E
304. Regulation_of_MAPK8_on_JUN_using_Phosphorylation (phosphorylation): NonActive_JUN => Active_JUN
   catalyst: Active_MAPK8
305. Regulation_of_MAPK9_on_JUN_using_Phosphorylation (phosphorylation): NonActive_JUN => Active_JUN
   catalyst: Active_MAPK9
306. Regulation_of_MAPK10_on_JUN_using_Phosphorylation (phosphorylation): NonActive_JUN => Active_JUN
   catalyst: Active_MAPK10
307. Regulation_of_MAP2K4_on_MAPK8_using_Phosphorylation (phosphorylation): NonActive_MAPK8 => Active_MAPK8
   catalyst: Active_MAP2K4
308. Regulation_of_MAP2K4_on_MAPK9_using_Phosphorylation (phosphorylation): NonActive_MAPK9 => Active_MAPK9
   catalyst: Active_MAP2K4
309. Regulation_of_MAP2K4_on_MAPK10_using_Phosphorylation (phosphorylation): NonActive_MAPK10 => Active_MAPK10
   catalyst: Active_MAP2K4
310. Regulation_of_PLCB1_on_DAG_using_Other: Diacylglycerol => Diacylglycerol
   catalyst: Active_PLCB1
311. Regulation_of_PLCB2_on_DAG_using_Other: Diacylglycerol => Diacylglycerol
   catalyst: Active_PLCB2
312. Regulation_of_PLCB3_on_DAG_using_Other: Diacylglycerol => Diacylglycerol
   catalyst: Active_PLCB3
313. Regulation_of_PLCB4_on_DAG_using_Other: Diacylglycerol => Diacylglycerol
   catalyst: Active_PLCB4
314. Regulation_of_WNT4_on_FZ-LRP5/6_using_Physical Interaction (conformational transition): NonActive_Frizzled-LRP5/6 WNT receptor => Active_Frizzled-LRP5/6 WNT receptor
   catalyst: Active_WNT4
315. Regulation_of_WNT5A_on_FZ-LRP5/6_using_Physical Interaction (conformational transition): NonActive_Frizzled-LRP5/6 WNT receptor => Active_Frizzled-LRP5/6 WNT receptor
   catalyst: Active_WNT5A
316. Regulation_of_WNT11_on_FZ-LRP5/6_using_Physical Interaction (conformational transition): NonActive_Frizzled-LRP5/6 WNT receptor => Active_Frizzled-LRP5/6 WNT receptor
   catalyst: Active_WNT11
317. Regulation_of_WNT-FZ_on_GNB2_using_Other: NonActive_GNB2 => Active_GNB2
   catalyst: Active_WNTs-Frizzled activated complex
318. Regulation_of_WNT-FZ_on_GNB1_using_Other: NonActive_GNB1 => Active_GNB1
   catalyst: Active_WNTs-Frizzled activated complex
319. Regulation_of_WNT-FZ_on_GNB3_using_Other: NonActive_GNB3 => Active_GNB3
   catalyst: Active_WNTs-Frizzled activated complex
320. Regulation_of_WNT-FZ_on_GNB4_using_Other: NonActive_GNB4 => Active_GNB4
   catalyst: Active_WNTs-Frizzled activated complex
321. Regulation_of_WNT-FZ_on_GNG10_using_Other: NonActive_GNG10 => Active_GNG10
   catalyst: Active_WNTs-Frizzled activated complex
322. Regulation_of_WNT-FZ_on_GNG2_using_Other: NonActive_GNG2 => Active_GNG2
   catalyst: Active_WNTs-Frizzled activated complex
323. Regulation_of_WNT-FZ_on_GNG11_using_Other: NonActive_GNG11 => Active_GNG11
   catalyst: Active_WNTs-Frizzled activated complex
324. Regulation_of_WNT-FZ_on_GNG3_using_Other: NonActive_GNG3 => Active_GNG3
   catalyst: Active_WNTs-Frizzled activated complex
325. Regulation_of_WNT-FZ_on_GNG4_using_Other: NonActive_GNG4 => Active_GNG4
   catalyst: Active_WNTs-Frizzled activated complex
326. Regulation_of_WNT-FZ_on_GNG7_using_Other: NonActive_GNG7 => Active_GNG7
   catalyst: Active_WNTs-Frizzled activated complex
327. Regulation_of_WNT-FZ_on_GNG8_using_Other: NonActive_GNG8 => Active_GNG8
   catalyst: Active_WNTs-Frizzled activated complex
328. Regulation_of_WNT-FZ_on_GNG5_using_Other: NonActive_GNG5 => Active_GNG5
   catalyst: Active_WNTs-Frizzled activated complex
329. Regulation_of_WNT-FZ_on_GNG12_using_Other: NonActive_GNG12 => Active_GNG12
   catalyst: Active_WNTs-Frizzled activated complex
330. Regulation_of_WNT-FZ_on_GNG13_using_Other: NonActive_GNG13 => Active_GNG13
   catalyst: Active_WNTs-Frizzled activated complex
331. Regulation_of_WNT-FZ_on_GNGT1_using_Other: NonActive_GNGT1 => Active_GNGT1
   catalyst: Active_WNTs-Frizzled activated complex
332. Regulation_of_WNT-FZ_on_GNGT2_using_Other: NonActive_GNGT2 => Active_GNGT2
   catalyst: Active_WNTs-Frizzled activated complex
333. Regulation_of_PLCB1_on_IP3_using_Other: inositol 1,4,5-trisphosphate  => inositol 1,4,5-trisphosphate 
   catalyst: Active_PLCB1
334. Regulation_of_PLCB2_on_IP3_using_Other: inositol 1,4,5-trisphosphate  => inositol 1,4,5-trisphosphate 
   catalyst: Active_PLCB2
335. Regulation_of_PLCB3_on_IP3_using_Other: inositol 1,4,5-trisphosphate  => inositol 1,4,5-trisphosphate 
   catalyst: Active_PLCB3
336. Regulation_of_PLCB4_on_IP3_using_Other: inositol 1,4,5-trisphosphate  => inositol 1,4,5-trisphosphate 
   catalyst: Active_PLCB4
337. Regulation_of_FZD1_on_DVL2_using_Physical Interaction (conformational transition): NonActive_DVL2 => Active_DVL2
   catalyst: Active_FZD1
338. Regulation_of_FZD1_on_DVL3_using_Physical Interaction (conformational transition): NonActive_DVL3 => Active_DVL3
   catalyst: Active_FZD1
339. Regulation_of_FZD1_on_DVL1_using_Physical Interaction (conformational transition): NonActive_DVL1 => Active_DVL1
   catalyst: Active_FZD1
340. Regulation_of_FZD2_on_DVL2_using_Physical Interaction (conformational transition): NonActive_DVL2 => Active_DVL2
   catalyst: Active_FZD2
341. Regulation_of_FZD2_on_DVL3_using_Physical Interaction (conformational transition): NonActive_DVL3 => Active_DVL3
   catalyst: Active_FZD2
342. Regulation_of_FZD2_on_DVL1_using_Physical Interaction (conformational transition): NonActive_DVL1 => Active_DVL1
   catalyst: Active_FZD2
343. Regulation_of_FZD3_on_DVL2_using_Physical Interaction (conformational transition): NonActive_DVL2 => Active_DVL2
   catalyst: Active_FZD3
344. Regulation_of_FZD3_on_DVL3_using_Physical Interaction (conformational transition): NonActive_DVL3 => Active_DVL3
   catalyst: Active_FZD3
345. Regulation_of_FZD3_on_DVL1_using_Physical Interaction (conformational transition): NonActive_DVL1 => Active_DVL1
   catalyst: Active_FZD3
346. Regulation_of_FZD4_on_DVL2_using_Physical Interaction (conformational transition): NonActive_DVL2 => Active_DVL2
   catalyst: Active_FZD4
347. Regulation_of_FZD4_on_DVL3_using_Physical Interaction (conformational transition): NonActive_DVL3 => Active_DVL3
   catalyst: Active_FZD4
348. Regulation_of_FZD4_on_DVL1_using_Physical Interaction (conformational transition): NonActive_DVL1 => Active_DVL1
   catalyst: Active_FZD4
349. Regulation_of_FZD5_on_DVL2_using_Physical Interaction (conformational transition): NonActive_DVL2 => Active_DVL2
   catalyst: Active_FZD5
350. Regulation_of_FZD5_on_DVL3_using_Physical Interaction (conformational transition): NonActive_DVL3 => Active_DVL3
   catalyst: Active_FZD5
351. Regulation_of_FZD5_on_DVL1_using_Physical Interaction (conformational transition): NonActive_DVL1 => Active_DVL1
   catalyst: Active_FZD5
352. Regulation_of_FZD6_on_DVL2_using_Physical Interaction (conformational transition): NonActive_DVL2 => Active_DVL2
   catalyst: Active_FZD6
353. Regulation_of_FZD6_on_DVL3_using_Physical Interaction (conformational transition): NonActive_DVL3 => Active_DVL3
   catalyst: Active_FZD6
354. Regulation_of_FZD6_on_DVL1_using_Physical Interaction (conformational transition): NonActive_DVL1 => Active_DVL1
   catalyst: Active_FZD6
355. Regulation_of_FZD7_on_DVL2_using_Physical Interaction (conformational transition): NonActive_DVL2 => Active_DVL2
   catalyst: Active_FZD7
356. Regulation_of_FZD7_on_DVL3_using_Physical Interaction (conformational transition): NonActive_DVL3 => Active_DVL3
   catalyst: Active_FZD7
357. Regulation_of_FZD7_on_DVL1_using_Physical Interaction (conformational transition): NonActive_DVL1 => Active_DVL1
   catalyst: Active_FZD7
358. Regulation_of_FZD8_on_DVL2_using_Physical Interaction (conformational transition): NonActive_DVL2 => Active_DVL2
   catalyst: Active_FZD8
359. Regulation_of_FZD8_on_DVL3_using_Physical Interaction (conformational transition): NonActive_DVL3 => Active_DVL3
   catalyst: Active_FZD8
360. Regulation_of_FZD8_on_DVL1_using_Physical Interaction (conformational transition): NonActive_DVL1 => Active_DVL1
   catalyst: Active_FZD8
361. Regulation_of_FZD9_on_DVL2_using_Physical Interaction (conformational transition): NonActive_DVL2 => Active_DVL2
   catalyst: Active_FZD9
362. Regulation_of_FZD9_on_DVL3_using_Physical Interaction (conformational transition): NonActive_DVL3 => Active_DVL3
   catalyst: Active_FZD9
363. Regulation_of_FZD9_on_DVL1_using_Physical Interaction (conformational transition): NonActive_DVL1 => Active_DVL1
   catalyst: Active_FZD9
364. Regulation_of_FZD10_on_DVL2_using_Physical Interaction (conformational transition): NonActive_DVL2 => Active_DVL2
   catalyst: Active_FZD10
365. Regulation_of_FZD10_on_DVL3_using_Physical Interaction (conformational transition): NonActive_DVL3 => Active_DVL3
   catalyst: Active_FZD10
366. Regulation_of_FZD10_on_DVL1_using_Physical Interaction (conformational transition): NonActive_DVL1 => Active_DVL1
   catalyst: Active_FZD10
367. Regulation_of_PFN1_on_ACTB_using_Physical Interaction (conformational transition): NonActive_ACTB => Active_ACTB
   catalyst: Active_PFN1
368. Regulation_of_PFN1_on_ACTA1_using_Physical Interaction (conformational transition): NonActive_ACTA1 => Active_ACTA1
   catalyst: Active_PFN1
369. Regulation_of_PFN1_on_ACTA2_using_Physical Interaction (conformational transition): NonActive_ACTA2 => Active_ACTA2
   catalyst: Active_PFN1
370. Regulation_of_PFN1_on_ACTBL2_using_Physical Interaction (conformational transition): NonActive_ACTBL2 => Active_ACTBL2
   catalyst: Active_PFN1
371. Regulation_of_PFN1_on_ACTC1_using_Physical Interaction (conformational transition): NonActive_ACTC1 => Active_ACTC1
   catalyst: Active_PFN1
372. Regulation_of_PFN1_on_ACTG1_using_Physical Interaction (conformational transition): NonActive_ACTG1 => Active_ACTG1
   catalyst: Active_PFN1
373. Regulation_of_PFN1_on_ACTG2_using_Physical Interaction (conformational transition): NonActive_ACTG2 => Active_ACTG2
   catalyst: Active_PFN1
374. Regulation_of_PFN2_on_ACTB_using_Physical Interaction (conformational transition): NonActive_ACTB => Active_ACTB
   catalyst: Active_PFN2
375. Regulation_of_PFN2_on_ACTA1_using_Physical Interaction (conformational transition): NonActive_ACTA1 => Active_ACTA1
   catalyst: Active_PFN2
376. Regulation_of_PFN2_on_ACTA2_using_Physical Interaction (conformational transition): NonActive_ACTA2 => Active_ACTA2
   catalyst: Active_PFN2
377. Regulation_of_PFN2_on_ACTBL2_using_Physical Interaction (conformational transition): NonActive_ACTBL2 => Active_ACTBL2
   catalyst: Active_PFN2
378. Regulation_of_PFN2_on_ACTC1_using_Physical Interaction (conformational transition): NonActive_ACTC1 => Active_ACTC1
   catalyst: Active_PFN2
379. Regulation_of_PFN2_on_ACTG1_using_Physical Interaction (conformational transition): NonActive_ACTG1 => Active_ACTG1
   catalyst: Active_PFN2
380. Regulation_of_PFN2_on_ACTG2_using_Physical Interaction (conformational transition): NonActive_ACTG2 => Active_ACTG2
   catalyst: Active_PFN2
381. Regulation_of_PFN3_on_ACTB_using_Physical Interaction (conformational transition): NonActive_ACTB => Active_ACTB
   catalyst: Active_PFN3
382. Regulation_of_PFN3_on_ACTA1_using_Physical Interaction (conformational transition): NonActive_ACTA1 => Active_ACTA1
   catalyst: Active_PFN3
383. Regulation_of_PFN3_on_ACTA2_using_Physical Interaction (conformational transition): NonActive_ACTA2 => Active_ACTA2
   catalyst: Active_PFN3
384. Regulation_of_PFN3_on_ACTBL2_using_Physical Interaction (conformational transition): NonActive_ACTBL2 => Active_ACTBL2
   catalyst: Active_PFN3
385. Regulation_of_PFN3_on_ACTC1_using_Physical Interaction (conformational transition): NonActive_ACTC1 => Active_ACTC1
   catalyst: Active_PFN3
386. Regulation_of_PFN3_on_ACTG1_using_Physical Interaction (conformational transition): NonActive_ACTG1 => Active_ACTG1
   catalyst: Active_PFN3
387. Regulation_of_PFN3_on_ACTG2_using_Physical Interaction (conformational transition): NonActive_ACTG2 => Active_ACTG2
   catalyst: Active_PFN3
388. Regulation_of_PFN4_on_ACTB_using_Physical Interaction (conformational transition): NonActive_ACTB => Active_ACTB
   catalyst: Active_PFN4
389. Regulation_of_PFN4_on_ACTA1_using_Physical Interaction (conformational transition): NonActive_ACTA1 => Active_ACTA1
   catalyst: Active_PFN4
390. Regulation_of_PFN4_on_ACTA2_using_Physical Interaction (conformational transition): NonActive_ACTA2 => Active_ACTA2
   catalyst: Active_PFN4
391. Regulation_of_PFN4_on_ACTBL2_using_Physical Interaction (conformational transition): NonActive_ACTBL2 => Active_ACTBL2
   catalyst: Active_PFN4
392. Regulation_of_PFN4_on_ACTC1_using_Physical Interaction (conformational transition): NonActive_ACTC1 => Active_ACTC1
   catalyst: Active_PFN4
393. Regulation_of_PFN4_on_ACTG1_using_Physical Interaction (conformational transition): NonActive_ACTG1 => Active_ACTG1
   catalyst: Active_PFN4
394. Regulation_of_PFN4_on_ACTG2_using_Physical Interaction (conformational transition): NonActive_ACTG2 => Active_ACTG2
   catalyst: Active_PFN4
395. Regulation_of_PRICKLE1_on_DVL2_using_Physical Interaction (conformational transition): NonActive_DVL2 => Active_DVL2
   inhibitor: Active_PRICKLE1
396. Regulation_of_PRICKLE1_on_DVL3_using_Physical Interaction (conformational transition): NonActive_DVL3 => Active_DVL3
   inhibitor: Active_PRICKLE1
397. Regulation_of_PRICKLE1_on_DVL1_using_Physical Interaction (conformational transition): NonActive_DVL1 => Active_DVL1
   inhibitor: Active_PRICKLE1
398. Regulation_of_PRICKLE2_on_DVL2_using_Physical Interaction (conformational transition): NonActive_DVL2 => Active_DVL2
   inhibitor: Active_PRICKLE2
399. Regulation_of_PRICKLE2_on_DVL3_using_Physical Interaction (conformational transition): NonActive_DVL3 => Active_DVL3
   inhibitor: Active_PRICKLE2
400. Regulation_of_PRICKLE2_on_DVL1_using_Physical Interaction (conformational transition): NonActive_DVL1 => Active_DVL1
   inhibitor: Active_PRICKLE2
401. Regulation_of_PRICKLE3_on_DVL2_using_Physical Interaction (conformational transition): NonActive_DVL2 => Active_DVL2
   inhibitor: Active_PRICKLE3
402. Regulation_of_PRICKLE3_on_DVL3_using_Physical Interaction (conformational transition): NonActive_DVL3 => Active_DVL3
   inhibitor: Active_PRICKLE3
403. Regulation_of_PRICKLE3_on_DVL1_using_Physical Interaction (conformational transition): NonActive_DVL1 => Active_DVL1
   inhibitor: Active_PRICKLE3
404. Regulation_of_PRICKLE4_on_DVL2_using_Physical Interaction (conformational transition): NonActive_DVL2 => Active_DVL2
   inhibitor: Active_PRICKLE4
405. Regulation_of_PRICKLE4_on_DVL3_using_Physical Interaction (conformational transition): NonActive_DVL3 => Active_DVL3
   inhibitor: Active_PRICKLE4
406. Regulation_of_PRICKLE4_on_DVL1_using_Physical Interaction (conformational transition): NonActive_DVL1 => Active_DVL1
   inhibitor: Active_PRICKLE4
407. Regulation_of_Ca_2+_on_CALM1_using_Physical Interaction (conformational transition): NonActive_CALM1 => Active_CALM1
   catalyst: Ca_2+
408. Regulation_of_Ca_2+_on_CALM2_using_Physical Interaction (conformational transition): NonActive_CALM2 => Active_CALM2
   catalyst: Ca_2+
409. Regulation_of_Ca_2+_on_CALM3_using_Physical Interaction (conformational transition): NonActive_CALM3 => Active_CALM3
   catalyst: Ca_2+
410. Regulation_of_PORCN_on_WNT4_using_N/A: NonActive_WNT4 => Active_WNT4
   catalyst: Active_PORCN
411. Regulation_of_PORCN_on_WNT5A_using_N/A: NonActive_WNT5A => Active_WNT5A
   catalyst: Active_PORCN
412. Regulation_of_PORCN_on_WNT11_using_N/A: NonActive_WNT11 => Active_WNT11
   catalyst: Active_PORCN
413. Regulation_of_VANGL2_on_DVL2_using_Physical Interaction (conformational transition): NonActive_DVL2 => Active_DVL2
   catalyst: Active_VANGL2
414. Regulation_of_VANGL2_on_DVL3_using_Physical Interaction (conformational transition): NonActive_DVL3 => Active_DVL3
   catalyst: Active_VANGL2
415. Regulation_of_VANGL2_on_DVL1_using_Physical Interaction (conformational transition): NonActive_DVL1 => Active_DVL1
   catalyst: Active_VANGL2
416. Regulation_of_VANGL1_on_DVL2_using_Physical Interaction (conformational transition): NonActive_DVL2 => Active_DVL2
   catalyst: Active_VANGL1
417. Regulation_of_VANGL1_on_DVL3_using_Physical Interaction (conformational transition): NonActive_DVL3 => Active_DVL3
   catalyst: Active_VANGL1
418. Regulation_of_VANGL1_on_DVL1_using_Physical Interaction (conformational transition): NonActive_DVL1 => Active_DVL1
   catalyst: Active_VANGL1
419. Regulation_of_DVL2_on_VANGL2_using_Physical Interaction (conformational transition): NonActive_VANGL2 => Active_VANGL2
   catalyst: Active_DVL2
420. Regulation_of_DVL2_on_VANGL1_using_Physical Interaction (conformational transition): NonActive_VANGL1 => Active_VANGL1
   catalyst: Active_DVL2
421. Regulation_of_DVL3_on_VANGL2_using_Physical Interaction (conformational transition): NonActive_VANGL2 => Active_VANGL2
   catalyst: Active_DVL3
422. Regulation_of_DVL3_on_VANGL1_using_Physical Interaction (conformational transition): NonActive_VANGL1 => Active_VANGL1
   catalyst: Active_DVL3
423. Regulation_of_DVL1_on_VANGL2_using_Physical Interaction (conformational transition): NonActive_VANGL2 => Active_VANGL2
   catalyst: Active_DVL1
424. Regulation_of_DVL1_on_VANGL1_using_Physical Interaction (conformational transition): NonActive_VANGL1 => Active_VANGL1
   catalyst: Active_DVL1
425. Regulation_of_WNT16_on_FZD1_using_N/A: NonActive_FZD1 => Active_FZD1
   catalyst: Active_WNT16
426. Regulation_of_WNT16_on_FZD2_using_N/A: NonActive_FZD2 => Active_FZD2
   catalyst: Active_WNT16
427. Regulation_of_WNT16_on_FZD3_using_N/A: NonActive_FZD3 => Active_FZD3
   catalyst: Active_WNT16
428. Regulation_of_WNT16_on_FZD4_using_N/A: NonActive_FZD4 => Active_FZD4
   catalyst: Active_WNT16
429. Regulation_of_WNT16_on_FZD5_using_N/A: NonActive_FZD5 => Active_FZD5
   catalyst: Active_WNT16
430. Regulation_of_WNT16_on_FZD6_using_N/A: NonActive_FZD6 => Active_FZD6
   catalyst: Active_WNT16
431. Regulation_of_WNT16_on_FZD7_using_N/A: NonActive_FZD7 => Active_FZD7
   catalyst: Active_WNT16
432. Regulation_of_WNT16_on_FZD8_using_N/A: NonActive_FZD8 => Active_FZD8
   catalyst: Active_WNT16
433. Regulation_of_WNT16_on_FZD9_using_N/A: NonActive_FZD9 => Active_FZD9
   catalyst: Active_WNT16
434. Regulation_of_WNT16_on_FZD10_using_N/A: NonActive_FZD10 => Active_FZD10
   catalyst: Active_WNT16
435. Regulation_of_WNT1_on_FZD1_using_N/A: NonActive_FZD1 => Active_FZD1
   catalyst: Active_WNT1
436. Regulation_of_WNT1_on_FZD2_using_N/A: NonActive_FZD2 => Active_FZD2
   catalyst: Active_WNT1
437. Regulation_of_WNT1_on_FZD3_using_N/A: NonActive_FZD3 => Active_FZD3
   catalyst: Active_WNT1
438. Regulation_of_WNT1_on_FZD4_using_N/A: NonActive_FZD4 => Active_FZD4
   catalyst: Active_WNT1
439. Regulation_of_WNT1_on_FZD5_using_N/A: NonActive_FZD5 => Active_FZD5
   catalyst: Active_WNT1
440. Regulation_of_WNT1_on_FZD6_using_N/A: NonActive_FZD6 => Active_FZD6
   catalyst: Active_WNT1
441. Regulation_of_WNT1_on_FZD7_using_N/A: NonActive_FZD7 => Active_FZD7
   catalyst: Active_WNT1
442. Regulation_of_WNT1_on_FZD8_using_N/A: NonActive_FZD8 => Active_FZD8
   catalyst: Active_WNT1
443. Regulation_of_WNT1_on_FZD9_using_N/A: NonActive_FZD9 => Active_FZD9
   catalyst: Active_WNT1
444. Regulation_of_WNT1_on_FZD10_using_N/A: NonActive_FZD10 => Active_FZD10
   catalyst: Active_WNT1
445. Regulation_of_WNT2_on_FZD1_using_N/A: NonActive_FZD1 => Active_FZD1
   catalyst: Active_WNT2
446. Regulation_of_WNT2_on_FZD2_using_N/A: NonActive_FZD2 => Active_FZD2
   catalyst: Active_WNT2
447. Regulation_of_WNT2_on_FZD3_using_N/A: NonActive_FZD3 => Active_FZD3
   catalyst: Active_WNT2
448. Regulation_of_WNT2_on_FZD4_using_N/A: NonActive_FZD4 => Active_FZD4
   catalyst: Active_WNT2
449. Regulation_of_WNT2_on_FZD5_using_N/A: NonActive_FZD5 => Active_FZD5
   catalyst: Active_WNT2
450. Regulation_of_WNT2_on_FZD6_using_N/A: NonActive_FZD6 => Active_FZD6
   catalyst: Active_WNT2
451. Regulation_of_WNT2_on_FZD7_using_N/A: NonActive_FZD7 => Active_FZD7
   catalyst: Active_WNT2
452. Regulation_of_WNT2_on_FZD8_using_N/A: NonActive_FZD8 => Active_FZD8
   catalyst: Active_WNT2
453. Regulation_of_WNT2_on_FZD9_using_N/A: NonActive_FZD9 => Active_FZD9
   catalyst: Active_WNT2
454. Regulation_of_WNT2_on_FZD10_using_N/A: NonActive_FZD10 => Active_FZD10
   catalyst: Active_WNT2
455. Regulation_of_WNT3_on_FZD1_using_N/A: NonActive_FZD1 => Active_FZD1
   catalyst: Active_WNT3
456. Regulation_of_WNT3_on_FZD2_using_N/A: NonActive_FZD2 => Active_FZD2
   catalyst: Active_WNT3
457. Regulation_of_WNT3_on_FZD3_using_N/A: NonActive_FZD3 => Active_FZD3
   catalyst: Active_WNT3
458. Regulation_of_WNT3_on_FZD4_using_N/A: NonActive_FZD4 => Active_FZD4
   catalyst: Active_WNT3
459. Regulation_of_WNT3_on_FZD5_using_N/A: NonActive_FZD5 => Active_FZD5
   catalyst: Active_WNT3
460. Regulation_of_WNT3_on_FZD6_using_N/A: NonActive_FZD6 => Active_FZD6
   catalyst: Active_WNT3
461. Regulation_of_WNT3_on_FZD7_using_N/A: NonActive_FZD7 => Active_FZD7
   catalyst: Active_WNT3
462. Regulation_of_WNT3_on_FZD8_using_N/A: NonActive_FZD8 => Active_FZD8
   catalyst: Active_WNT3
463. Regulation_of_WNT3_on_FZD9_using_N/A: NonActive_FZD9 => Active_FZD9
   catalyst: Active_WNT3
464. Regulation_of_WNT3_on_FZD10_using_N/A: NonActive_FZD10 => Active_FZD10
   catalyst: Active_WNT3
465. Regulation_of_WNT6_on_FZD1_using_N/A: NonActive_FZD1 => Active_FZD1
   catalyst: Active_WNT6
466. Regulation_of_WNT6_on_FZD2_using_N/A: NonActive_FZD2 => Active_FZD2
   catalyst: Active_WNT6
467. Regulation_of_WNT6_on_FZD3_using_N/A: NonActive_FZD3 => Active_FZD3
   catalyst: Active_WNT6
468. Regulation_of_WNT6_on_FZD4_using_N/A: NonActive_FZD4 => Active_FZD4
   catalyst: Active_WNT6
469. Regulation_of_WNT6_on_FZD5_using_N/A: NonActive_FZD5 => Active_FZD5
   catalyst: Active_WNT6
470. Regulation_of_WNT6_on_FZD6_using_N/A: NonActive_FZD6 => Active_FZD6
   catalyst: Active_WNT6
471. Regulation_of_WNT6_on_FZD7_using_N/A: NonActive_FZD7 => Active_FZD7
   catalyst: Active_WNT6
472. Regulation_of_WNT6_on_FZD8_using_N/A: NonActive_FZD8 => Active_FZD8
   catalyst: Active_WNT6
473. Regulation_of_WNT6_on_FZD9_using_N/A: NonActive_FZD9 => Active_FZD9
   catalyst: Active_WNT6
474. Regulation_of_WNT6_on_FZD10_using_N/A: NonActive_FZD10 => Active_FZD10
   catalyst: Active_WNT6
475. Regulation_of_WNT7A_on_FZD1_using_N/A: NonActive_FZD1 => Active_FZD1
   catalyst: Active_WNT7A
476. Regulation_of_WNT7A_on_FZD2_using_N/A: NonActive_FZD2 => Active_FZD2
   catalyst: Active_WNT7A
477. Regulation_of_WNT7A_on_FZD3_using_N/A: NonActive_FZD3 => Active_FZD3
   catalyst: Active_WNT7A
478. Regulation_of_WNT7A_on_FZD4_using_N/A: NonActive_FZD4 => Active_FZD4
   catalyst: Active_WNT7A
479. Regulation_of_WNT7A_on_FZD5_using_N/A: NonActive_FZD5 => Active_FZD5
   catalyst: Active_WNT7A
480. Regulation_of_WNT7A_on_FZD6_using_N/A: NonActive_FZD6 => Active_FZD6
   catalyst: Active_WNT7A
481. Regulation_of_WNT7A_on_FZD7_using_N/A: NonActive_FZD7 => Active_FZD7
   catalyst: Active_WNT7A
482. Regulation_of_WNT7A_on_FZD8_using_N/A: NonActive_FZD8 => Active_FZD8
   catalyst: Active_WNT7A
483. Regulation_of_WNT7A_on_FZD9_using_N/A: NonActive_FZD9 => Active_FZD9
   catalyst: Active_WNT7A
484. Regulation_of_WNT7A_on_FZD10_using_N/A: NonActive_FZD10 => Active_FZD10
   catalyst: Active_WNT7A
485. Regulation_of_WNT7B_on_FZD1_using_N/A: NonActive_FZD1 => Active_FZD1
   catalyst: Active_WNT7B
486. Regulation_of_WNT7B_on_FZD2_using_N/A: NonActive_FZD2 => Active_FZD2
   catalyst: Active_WNT7B
487. Regulation_of_WNT7B_on_FZD3_using_N/A: NonActive_FZD3 => Active_FZD3
   catalyst: Active_WNT7B
488. Regulation_of_WNT7B_on_FZD4_using_N/A: NonActive_FZD4 => Active_FZD4
   catalyst: Active_WNT7B
489. Regulation_of_WNT7B_on_FZD5_using_N/A: NonActive_FZD5 => Active_FZD5
   catalyst: Active_WNT7B
490. Regulation_of_WNT7B_on_FZD6_using_N/A: NonActive_FZD6 => Active_FZD6
   catalyst: Active_WNT7B
491. Regulation_of_WNT7B_on_FZD7_using_N/A: NonActive_FZD7 => Active_FZD7
   catalyst: Active_WNT7B
492. Regulation_of_WNT7B_on_FZD8_using_N/A: NonActive_FZD8 => Active_FZD8
   catalyst: Active_WNT7B
493. Regulation_of_WNT7B_on_FZD9_using_N/A: NonActive_FZD9 => Active_FZD9
   catalyst: Active_WNT7B
494. Regulation_of_WNT7B_on_FZD10_using_N/A: NonActive_FZD10 => Active_FZD10
   catalyst: Active_WNT7B
495. Regulation_of_WNT8A_on_FZD1_using_N/A: NonActive_FZD1 => Active_FZD1
   catalyst: Active_WNT8A
496. Regulation_of_WNT8A_on_FZD2_using_N/A: NonActive_FZD2 => Active_FZD2
   catalyst: Active_WNT8A
497. Regulation_of_WNT8A_on_FZD3_using_N/A: NonActive_FZD3 => Active_FZD3
   catalyst: Active_WNT8A
498. Regulation_of_WNT8A_on_FZD4_using_N/A: NonActive_FZD4 => Active_FZD4
   catalyst: Active_WNT8A
499. Regulation_of_WNT8A_on_FZD5_using_N/A: NonActive_FZD5 => Active_FZD5
   catalyst: Active_WNT8A
500. Regulation_of_WNT8A_on_FZD6_using_N/A: NonActive_FZD6 => Active_FZD6
   catalyst: Active_WNT8A
501. Regulation_of_WNT8A_on_FZD7_using_N/A: NonActive_FZD7 => Active_FZD7
   catalyst: Active_WNT8A
502. Regulation_of_WNT8A_on_FZD8_using_N/A: NonActive_FZD8 => Active_FZD8
   catalyst: Active_WNT8A
503. Regulation_of_WNT8A_on_FZD9_using_N/A: NonActive_FZD9 => Active_FZD9
   catalyst: Active_WNT8A
504. Regulation_of_WNT8A_on_FZD10_using_N/A: NonActive_FZD10 => Active_FZD10
   catalyst: Active_WNT8A
505. Regulation_of_WNT8B_on_FZD1_using_N/A: NonActive_FZD1 => Active_FZD1
   catalyst: Active_WNT8B
506. Regulation_of_WNT8B_on_FZD2_using_N/A: NonActive_FZD2 => Active_FZD2
   catalyst: Active_WNT8B
507. Regulation_of_WNT8B_on_FZD3_using_N/A: NonActive_FZD3 => Active_FZD3
   catalyst: Active_WNT8B
508. Regulation_of_WNT8B_on_FZD4_using_N/A: NonActive_FZD4 => Active_FZD4
   catalyst: Active_WNT8B
509. Regulation_of_WNT8B_on_FZD5_using_N/A: NonActive_FZD5 => Active_FZD5
   catalyst: Active_WNT8B
510. Regulation_of_WNT8B_on_FZD6_using_N/A: NonActive_FZD6 => Active_FZD6
   catalyst: Active_WNT8B
511. Regulation_of_WNT8B_on_FZD7_using_N/A: NonActive_FZD7 => Active_FZD7
   catalyst: Active_WNT8B
512. Regulation_of_WNT8B_on_FZD8_using_N/A: NonActive_FZD8 => Active_FZD8
   catalyst: Active_WNT8B
513. Regulation_of_WNT8B_on_FZD9_using_N/A: NonActive_FZD9 => Active_FZD9
   catalyst: Active_WNT8B
514. Regulation_of_WNT8B_on_FZD10_using_N/A: NonActive_FZD10 => Active_FZD10
   catalyst: Active_WNT8B
515. Regulation_of_WNT10B_on_FZD1_using_N/A: NonActive_FZD1 => Active_FZD1
   catalyst: Active_WNT10B
516. Regulation_of_WNT10B_on_FZD2_using_N/A: NonActive_FZD2 => Active_FZD2
   catalyst: Active_WNT10B
517. Regulation_of_WNT10B_on_FZD3_using_N/A: NonActive_FZD3 => Active_FZD3
   catalyst: Active_WNT10B
518. Regulation_of_WNT10B_on_FZD4_using_N/A: NonActive_FZD4 => Active_FZD4
   catalyst: Active_WNT10B